Organism: Homo sapiens
Source: PhosphoSitePlus regulatory sites

Modified sites with a known effect (14):
- M1 acetylation: _______mEVVDPQQ | function: phosphorylation | note: inhibits phosphorylation at S428 | PMID 33219302
- K48 acetylation: KRAKLIGkYLMGDLL | function: sumoylation; molecular association, regulation; intracellular localization; enzymatic activity, inhibited; protein conformation; phosphorylation | protein binding: STRAD (disrupted) | note: induces sumoylation at K178 | PMID 18687677; 30594553
- K64 acetylation: EGSYGKVkEVLDSET | domain Pkinase | function: protein degradation; molecular association, regulation; ubiquitination; intracellular localization | process: cell cycle regulation; apoptosis, induced; transcription, induced; cell growth, altered | protein binding: SIRT1 (induced); STRAD (disrupted); HERC2 (induced) | other binding: DNA (induced) | PMID 27259994
- K97 acetylation: NGEANVKkEIQLLRR | domain Pkinase | function: enzymatic activity, inhibited | other binding: Other (induced) | PMID 23086944
- K178 sumoylation: GIVHKDIkPGNLLLT | domain Pkinase | function: molecular association, regulation; intracellular localization; protein conformation | protein binding: STRAD (induced) | PMID 30594553
- T185 phosphorylation: KPGNLLLtTGGTLKI | domain Pkinase | function: enzymatic activity, induced | note: STRAD increases LKB1 activation | PMID 12805220
- T189 phosphorylation: LLLTTGGtLKISDLG | domain Pkinase | process: apoptosis, inhibited | PMID 11430832
- S307 phosphorylation: IRQIRQHsWFRKKHP | domain Pkinase | function: molecular association, regulation; intracellular localization | process: apoptosis, altered; cell growth, altered | protein binding: Exportin-1 (induced); AMPKA1 (induced); STRAD (induced) | note: in the presence of ONOO(-);  supresses angiogenesis | PMID 19414597
- S334 phosphorylation: DTKDRWRsMTVVPYL | process: carcinogenesis, induced; cell growth, inhibited | PMID 34193159
- T336 phosphorylation: KDRWRSMtVVPYLED | function: enzymatic activity, induced | note: STRAD increases LKB1 activation | PMID 12805220
- T363 phosphorylation: IEDDIIYtQDFTVPG | function: enzymatic activity, induced | note: STRAD increases LKB1 activation | PMID 12805220
- S399 phosphorylation: DLSGEEAsRPAPQ__ | function: intracellular localization; enzymatic activity, induced | note: S399 is required for metformin activation of AMPK.; translocation from nucleus to cytosol | PMID 23612973
- T402 phosphorylation: TEAAQLStKSRAEGR | function: enzymatic activity, induced | note: STRAD increases LKB1 activation | PMID 12805220
- S428 phosphorylation: SSKIRRLsACKQQ__ | function: molecular association, regulation; intracellular localization; phosphorylation; enzymatic activity, induced | process: cell cycle regulation; carcinogenesis, induced; carcinogenesis, inhibited; cell motility, induced; signaling pathway regulation; autophagy, induced; cell growth, induced; cell growth, altered | protein binding: Exportin-1 (induced); STRAD (induced) | PMID 16407220; 18321849; 19414597; 33219302; 34921839; 35835853

Protein: STK11 (serine/threonine kinase 11)
Protein type: Autophagy; EC 2.7.11.1; KINASE; Kinase, protein; Protein kinase, CAMK; Protein kinase, Ser/Thr (non-receptor); Tumor suppressor
UniProt: Q15831-2
